diethyl maleate
Mesocricetus auratus, Comparative Toxicogenomics Database, MeSH C014476

Diethyl maleate results in increased expression of mRNA:
- SLC7A11 (PMID 12235164)

Interactions in context:
- [diethyl maleate results in increased expression of SLC7A11 mRNA] which results in increased uptake of Cystine (PMID 12235164)
